Causal activity model. Organism: Homo sapiens, Severe acute respiratory syndrome coronavirus 2.

1. enzyme inhibitor activity, enabled by rep [PMID 37956198]
   input: TRIM4 [PMID 37956198]
   occurs in: cytosol [PMID 37956198]
   part of: symbiont-mediated suppression of host cytoplasmic pattern recognition receptor signaling pathway [PMID 37956198]
   directly negatively regulates (-) step 2 (TRIM4 ubiquitin protein ligase activity) [PMID 37956198]

2. ubiquitin protein ligase activity, enabled by TRIM4 [PMID 37956198]
   input: IFIH1 [PMID 37956198]
   occurs in: cytosol [PMID 37956198]
   part of: protein K63-linked ubiquitination (part of positive regulation of MDA-5 signaling pathway) [PMID 37956198]
   directly positively regulates (+) step 3 (IFIH1 pattern recognition receptor activity) [PMID 37956198]

3. pattern recognition receptor activity, enabled by IFIH1 [PMID 23273991]
   occurs in: cytosol [PMID 37956198]
   part of: MDA-5 signaling pathway (part of positive regulation of type I interferon production) [PMID 37956198]

Gene products: IFIH1, TRIM4, rep

Model: nsp8 suppression of TRIM4-MDA5 signaling (Human-SARS-CoV-2)
Curated with GO AI HUB. SARS-CoV-2 nsp8 inhibits TRIM4 ubiquitin ligase activity, preventing K63-linked ubiquitination of MDA5 (IFIH1) and suppressing MDA5-mediated type I interferon production (PMID:37956198). Re-export under the current drop-box contract of legacy drop-box model gomodel:gcdb-0026d6a3-f7a4-4a2f-8f98-93ae83fb95a0 (go-cam-drop-box PR #20).